Candidate Homo sapiens genes, from OCR of the figure and alias matching: PC, DGAT1, DGAT2

Caption: A simplified putative diagram view of fatty acids biosynthetic pathway in Perilla and triacylglycerols (TAGs) assembly. The schematic view involved bio-chemical interactions occurring in plastid, cytoplasm, and endoplasmic reticulum, respectively. The resulting TAGs are indicated in yellow. Purple circles indicate transcription factors, including WRINKLED (WRI1), FUSCA3 (FUS3), LEAFY COTYLEDON1 (LEC1, LCE2), and ABSCISIC ACID INSENSITIVE3 (ABI3). The transcriptional regulation of FUS3, LCE1, LCE2, and ABI3 with PfFAD3.1 is not yet uncovered. PDHC: plastidial pyruvate dehydrogenase complex; ACCase: acetyl-CoA carboxylase; MCMT: malonyl-CoA ACP transacylase; KASIII: ketoacyl-ACP synthase type III; KAR: 3-ketoacyl-ACP reductase; HAD: 3-hydroxyacyl-ACP dyhydratase; EAR: 2-enoyl-ACP reductase; KASII: ketoacyl-ACP synthase type II; KASI: ketoacyl-ACP synthase type I; SAD: stearoyl-acyl carrier protein desaturase; FATB: acyl-ACP thioesterase B; FATA: acyl-ACP thioesterase A; MGDG: monogalactosyldiacylglycerol; PfFAD: Perilla frutescens fatty acid desaturase; PC Pool: phosphatidylcholines pool; PCH: palmitoyl-CoA hydrolase; LACS: long-chain acyl-CoA synthetase; PDCT: phosphatidylcholinediacylglycerol cholinephosphotransferase; FAX: fatty acid export; LPCAT: lysophosphatidylcholine acyltransferase; PDAT: phospholipid diacylglycerol acyltransferase; DGAT: diacylglycerolacyltransferase; GPAT: glycerol-3-phosphate acyltransferase; LPAT: 1-acylglycerol-3-phosphate acyltransferase; DHAP: dihydroxyacetone phosphate; PAH: phosphatidic acid phosphatase; OLEO: Oleosin.
Paper: Advances in Understanding the Genetic Basis of Fatty Acids Biosynthesis in Perilla: An Update. Seon-Hwa Bae, et al. Plants (Basel). 2022 May;11(9):1207. PMC9099743, F1
Pathway figure: Advances in Understanding the Genetic Basis of Fatty Acids Biosynthesis in Perilla: An Update
